Relations between molecules in a Homo sapiens pathway from NCI Pathway Interaction Database.
The pairs below are inferred automatically from reactions and complexes. Any citations are for those, not for the pair itself.

- Ca ++ affects EGFR [PMID 7962096, 8596637, 8660958, 9595433, 10499523, 10969083 and 4 more]; EGF [PMID 7962096, 8596637, 8660958, 9595433, 10499523, 15057284 and 2 more].
- Each of EDN1, EDNRA changes the state of EGF, EGFR [PMID 8596637, 9595433, 10499523, 16261333, 16391241].
- EGF changes the state of HRAS [PMID 1371879, 1377053, 1569084, 1645724, 1721591, 1898771 and 118 more]; MTOR [PMID 1614535, 10499523, 15051500].
- EGFR changes the state of HRAS [PMID 1371879, 1377053, 1569084, 1645724, 1721591, 1898771 and 118 more].
- GRB2 changes the state of HRAS [PMID 1371879, 1377053, 1379346, 1460037, 1532814, 1549362 and 247 more]; MTOR [PMID 1614535, 1652056, 7982920, 8052307, 9029085, 9307042 and 30 more].
- SHC1 changes the state of HRAS [PMID 1371879, 1377053, 1379346, 1460037, 1532814, 1549362 and 245 more]; MTOR [PMID 1614535, 1652056, 7982920, 8052307, 9029085, 9307042 and 30 more].
- SOS1 changes the state of HRAS [PMID 1371879, 1377053, 1379346, 1460037, 1532814, 1549362 and 261 more]; MTOR [PMID 1614535, 1652056, 7982920, 8052307, 9029085, 9307042 and 30 more].
- Each of EGF, EGFR, GRB2, SHC1, SOS1 controls phosphorylation of MTOR [PMID 1614535, 10499523, 15051500].
- Each of EDN1, EDNRA controls transport of EGF [PMID 8596637, 9595433, 10499523, 16261333, 16391241].
- Found in complexes with one another: EGF, EGFR, GRB2, SHC1, SOS1 [PMID 7556090, 8112292, 9489702, 9716598, 11071869, 11377828 and 8 more].
- Found in complexes with one another: EDN1, EDNRA [PMID 7509919].

Genes (9): EDN1, EDNRA, EGF, EGFR, GRB2, HRAS, MTOR, SHC1, SOS1
Small molecules (1): Ca ++

Pathway: EGFR-dependent Endothelin signaling events